Working model for the regulation of the quorum-sensing signaling pathway by cell density and iron in V
Iron- and Quorum-sensing Signals Converge on Small Quorum-regulatory RNAs for Coordinated Regulation of Virulence Factors in Vibrio vulnificus. Yancheng Wen, et al. J Biol Chem. 2016 Jul 1;291(27):14213-14230. PMC4933178, F9

Working model for the regulation of the quorum-sensing signaling pathway by cell density and iron in V. vulnificus. At low cell density, phosphorylated LuxO activates σ54-dependent transcription of the five qrr genes to different degrees and with different patterns. It is possible that the expression of each qrr gene is also affected by environmental factors other than cell density and that each Qrr has its own target genes to regulate. Qrr redundantly represses expression of SmcR with assistance from Hfq. SmcR is a global transcriptional regulator involved in regulation of various virulence factors, including activation of vvpE and repression of vvhA. The Fur-iron complex directly represses the expression of both Qrr and SmcR. Iron also inhibits the transcription of luxO and the five qrr genes, possibly through an unidentified factor labeled X.
